Olfr646 (MGI:MGI:3030480)
Organism: Mus musculus
Type: Gene Ontology causal activity model

Annotated activities:
- Or52d1 acts causally upstream of or within G protein-coupled receptor signaling pathway [PMID 14611657]
- Or52d1 acts causally upstream of or within sensory perception of smell [PMID 14611657]
- Or52d1 has olfactory receptor activity [PMID 14611657]
Other statements:
- Or52d1 (located in membrane) [PMID 14611657]